MNXR172362: 3-oxo-5alpha-steroid 4-dehydrogenase (NADP(+))

Reaction: 5alpha-Dihydrocorticosterone + NADP(+) = corticosterone + NADPH
Not balanced or not checked.
Compounds:
- 5alpha-Dihydrocorticosterone (MNXM1099842; sabiorkM:30366)
- NADP(+) (MNXM5; chebi:58349), C21H25N7O17P3, charge -3, SMILES NC(=O)C1=CC=C[N+]([C@@H]2O[C@H](COP(=O)([O-])OP(=O)([O-])OC[C@H]3O[C@@H](N4C=NC5=C4N=CN=C5N)[C@H](OP(=O)([O-])[O-])[C@@H]3O)[C@@H](O)[C@H]2O)=C1
- corticosterone (MNXM730568; chebi:16827), C21H30O4, charge 0, SMILES C[C@]12C[C@H](O)[C@H]3[C@@H](CCC4=CC(=O)CC[C@@]43C)[C@@H]1CC[C@@H]2C(=O)CO
- NADPH (MNXM738702; chebi:57783), C21H26N7O17P3, charge -4, SMILES NC(=O)C1=CN([C@@H]2O[C@H](COP(=O)([O-])OP(=O)([O-])OC[C@H]3O[C@@H](N4C=NC5=C4N=CN=C5N)[C@H](OP(=O)([O-])[O-])[C@@H]3O)[C@@H](O)[C@H]2O)C=CC1
EC numbers: 1.3.1.22 (3-oxo-5alpha-steroid 4-dehydrogenase (NADP(+)))

The same reaction in each source database:
- SABIO-RK 14504: H+ + NADPH + Corticosterone = NADP+ + 5alpha-Dihydrocorticosterone
